2-Octaprenylphenol + Oxygen + NADPH + H+ <=> 2-Octaprenyl-6-hydroxyphenol + NADP+ + H2O
KEGG reaction R04987

## Equation
2-Octaprenylphenol + Oxygen + NADPH + H+ <=> 2-Octaprenyl-6-hydroxyphenol + NADP+ + H2O

## Compounds
- H2O (C00001, H2O)
- NADPH (C00005, C21H30N7O17P3)
- NADP+ (C00006, C21H29N7O17P3)
- Oxygen (C00007, O2)
- H+ (C00080, H)
- 2-Octaprenylphenol (C05810, C46H70O)
- 2-Octaprenyl-6-hydroxyphenol (C05811, C46H70O2)

## Substrate-product pairs
- NADPH / NADP+ (RC00001)
- 2-Octaprenylphenol / 2-Octaprenyl-6-hydroxyphenol (RC00046)

## Enzymes
- 2-polyprenylphenol 6-hydroxylase (EC 1.14.13.240)

## Orthologs
- 2-polyprenylphenol 6-hydroxylase (ubiI, K18800): E. coli ubiI

## Cross-references
- RHEA: 27793
